Ortholog: beta-aspartyl-dipeptidase (metallo-type)
KEGG ortholog K01305
Symbol: iadA
EC: 3.4.19.-

Functional classification
* KEGG Orthology (KO) > Brite Hierarchies > Protein families: metabolism > Peptidases and inhibitors
* Peptidases and inhibitors > Metallo peptidases > Family M38: beta-aspartyl dipeptidase family

Genes in model organisms
* Escherichia coli K-12 MG1655: iadA

References
* Gary JD and Clarke S. Purification and characterization of an isoaspartyl dipeptidase from Escherichia coli. J Biol Chem 270:4076-87 (1995) PMID:7876157
* Marti-Arbona R et al. Mechanism of the reaction catalyzed by isoaspartyl dipeptidase from Escherichia coli. Biochemistry 44:7115-24 (2005) PMID:15882050
